HNRNPU: pathway-derived functional interactions
Reactome functional interaction network. Organism: Homo sapiens.

HNRNPU acts on [catalysis, same complex, shared input] ACIN1, AQR, BCAS2, BUD13, BUD31, C9ORF78, CACTIN, CASC3, CCAR1, CCDC12, CDC40, CDC5L, CHERP, CRNKL1, CTNNBL1, CWC15, CWC22, CWC25, CWC27, DDX41, DDX42, DDX46, DHX16, DHX35, DHX38, DHX8, DNAJC8, EIF4A3, FAM32A, FAM50A, GPATCH1, GPKOW, HSPA8, ISY1, LENG1, MAGOH, MAGOHB, MFAP1, NKAP, NSRP1, PHF5A, PLRG1, PNN, PPIE, PPIG, PPIL1, PPIL2, PPIL3, PPIL4, PPP1R8, PPWD1, PRCC, PRKRIP1, PRPF18, PRPF19, PRPF38A, PUF60, RBM17, RBM22, RBM5, RBM8A, RBMX2, RNF113A, RNPS1, SAP18, SDE2, SF3A1, SF3A2, SF3A3, SF3B1, SF3B2, SF3B3, SF3B4, SF3B5, SF3B6, SLU7, SMNDC1, SNIP1, SNRPA1, SNRPB2, SNRPN, SNW1, STEEP1, SYF2, TCERG1, U2SURP, UBL5, UPF3B, WBP4, WDR70, XAB2, YJU2, ZMAT2, ZNF830.
HNRNPU acts on [catalysis, shared input] CWF19L2, GCFC2, TFIP11.
HNRNPU acts on and is acted on by [catalysis, same complex, shared input] DHX15, PQBP1, SNRPB, SNRPD1, SNRPD2, SNRPD3, SNRPE, SNRPF, SNRPG, WBP11.
HNRNPU acts on and is inhibited (-) by [activation, inhibition, same complex, shared input] CHD3, CHD4, HDAC1, HDAC2, MBD3, MTA1, MTA2, MTA3, RBBP4, RBBP7, ZNF423.
HNRNPU inhibits (-) [inhibition, same complex, same reaction, shared input] PPARG, PPARGC1A, RXRA.
HNRNPU is acted on by [expression control] E2F1, STAT3, TAF1.
HNRNPU is functionally linked, without direction, to [same complex, same reaction, shared input] EBF2.
HNRNPU is functionally linked, without direction, to [same complex, shared input] ALYREF, DDX23, DDX39B, DDX5, DHX9, EFTUD2, GTF2F1, GTF2F2, HTATSF1, IK, LSM2, LSM3, LSM4, LSM5, LSM6, LSM7, LSM8, LUC7L3, MTREX, NCBP1, NCBP2, POLR2A, POLR2B, POLR2C, POLR2D, POLR2E, POLR2F, POLR2G, POLR2H, POLR2I, POLR2J, POLR2K, POLR2L, PPIH, PRP4K, PRPF3, PRPF31, PRPF4, PRPF40A, PRPF6, PRPF8, RBM25, RBM39, RBM42, RBM7, SART1, SF1, SMU1, SNRNP200, SNRNP27, SNRNP40, SNRNP70, SNRPA, SNRPC, SNU13, SRRM1, SRRM2, SRRT, SUGP1, TXNL4A, U2AF1, U2AF1L4, U2AF2, USP39.
HNRNPU is functionally linked, without direction, to [same complex] CD2BP2, CLP1, CPSF1, CPSF2, CPSF3, CPSF4, CPSF6, CPSF7, CSTF1, CSTF2, CSTF2T, CSTF3, ELAVL1, ELAVL2, FIP1L1, FUS, HNRNPA0, HNRNPA1, HNRNPA2B1, HNRNPA3, HNRNPC, HNRNPD, HNRNPF, HNRNPH1, HNRNPH2, HNRNPK, HNRNPL, HNRNPM, HNRNPR, HNRNPUL1, NUDT21, PABPN1, PAPOLA, PCBP1, PCBP2, PCF11, PTBP1, RBMX, SRSF1, SRSF11, SRSF2, SRSF3, SRSF4, SRSF5, SRSF6, SRSF7, SRSF9, SYMPK, WDR33, YBX1.
HNRNPU is inhibited by (-) [inhibition] SMAD1, SMAD4.